RHEA:61036: a 2-acyl-6-[alpha-D-mannosyl-(1->2)-alpha-D-mannosyl-(1->2)-alpha-D-mannosyl-(1->6)-2-phosphoethanolamine-alpha-D-mannosyl-(1->4)-alpha-D-glucosaminyl]-1-(1-radyl,2-acyl-sn-glycero-3-phospho)-1D-myo-inositol + a 1,2-diacyl-sn-glycero-3-phosphoethanolamine = a 2-acyl-6-[alpha-D-mannosyl-(1->2)-6-phosphoethanolamine-alpha-D-mannosyl-(1->2)-alpha-D-mannosyl-(1->6)-2-phosphoethanolamine-alpha-D-mannosyl-(1->4)-alpha-D-glucosaminyl]-1-(1-radyl,2-acyl-sn-glycero-3-phospho)-1D-myo-inositol + a 1,2-diacyl-sn-glycerol

Left side:
- a 2-acyl-6-[alpha-D-mannosyl-(1->2)-alpha-D-mannosyl-(1->2)-alpha-D-mannosyl-(1->6)-2-phosphoethanolamine-alpha-D-mannosyl-(1->4)-alpha-D-glucosaminyl]-1-(1-radyl,2-acyl-sn-glycero-3-phospho)-1D-myo-inositol [2-acyl-6-[α-D-mannosyl-(1→2)-α-D-mannosyl-(1→2)-α-D-mannosyl-(1→6)-2-phosphoethanolamine-α-D-mannosyl-(1→4)-α-D-glucosaminyl]-1-(1-radyl,2-acyl-sn-glycero-3-phospho)-1D-myo-inositol zwitterion]: CHEBI:144090; formula C43H73N2O40P2R3, charge 0; SMILES [1*]OC[C@@H](COP(=O)([O-])O[C@@H]1[C@H](OC([3*])=O)[C@H](O)[C@@H](O)[C@H](O)[C@H]1O[C@H]1O[C@H](CO)[C@@H](O[C@H]2O[C@H](CO[C@H]3O[C@H](CO)[C@@H](O)[C@H](O)[C@@H]3O[C@H]3O[C@H](CO)[C@@H](O)[C@H](O)[C@@H]3O[C@H]3O[C@H](CO)[C@@H](O)[C@H](O)[C@@H]3O)[C@@H](O)[C@H](O)[C@@H]2OP(=O)([O-])OCC[NH3+])[C@H](O)[C@H]1[NH3+])OC([2*])=O
- a 1,2-diacyl-sn-glycero-3-phosphoethanolamine [1,2-diacyl-sn-glycero-3-phosphoethanolamine zwitterion]: CHEBI:64612; formula C7H12NO8PR2, charge 0; SMILES [1*]C(=O)OC[C@H](COP(=O)([O-])OCC[NH3+])OC([2*])=O
Right side:
- a 2-acyl-6-[alpha-D-mannosyl-(1->2)-6-phosphoethanolamine-alpha-D-mannosyl-(1->2)-alpha-D-mannosyl-(1->6)-2-phosphoethanolamine-alpha-D-mannosyl-(1->4)-alpha-D-glucosaminyl]-1-(1-radyl,2-acyl-sn-glycero-3-phospho)-1D-myo-inositol [2-acyl-6-[α-D-mannosyl-(1→2)-6-phosphoethanolamine-α-D-mannosyl-(1→2)-α-D-mannosyl-(1→6)-2-phosphoethanolamine-α-D-mannosyl-(1→4)-α-D-glucosaminyl]-1-(1-radyl,2-acyl-sn-glycero-3-phospho)-1D-myo-inositol zwitterion]: CHEBI:144091; formula C45H79N3O43P3R3, charge 0; SMILES [1*]OC[C@@H](COP(=O)([O-])O[C@@H]1[C@H](OC([3*])=O)[C@H](O)[C@@H](O)[C@H](O)[C@H]1O[C@H]1O[C@H](CO)[C@@H](O[C@H]2O[C@H](CO[C@H]3O[C@H](CO)[C@@H](O)[C@H](O)[C@@H]3O[C@H]3O[C@H](COP(=O)([O-])OCC[NH3+])[C@@H](O)[C@H](O)[C@@H]3O[C@H]3O[C@H](CO)[C@@H](O)[C@H](O)[C@@H]3O)[C@@H](O)[C@H](O)[C@@H]2OP(=O)([O-])OCC[NH3+])[C@H](O)[C@H]1[NH3+])OC([2*])=O
- a 1,2-diacyl-sn-glycerol [1,2-diacyl-sn-glycerol]: CHEBI:17815; formula C5H6O5R2, charge 0; SMILES [1*]C(=O)OC[C@H](CO)OC([2*])=O
Reaction SMILES (left to right): [1*]OC[C@@H](COP(=O)([O-])O[C@@H]1[C@H](OC([3*])=O)[C@H](O)[C@@H](O)[C@H](O)[C@H]1O[C@H]1O[C@H](CO)[C@@H](O[C@H]2O[C@H](CO[C@H]3O[C@H](CO)[C@@H](O)[C@H](O)[C@@H]3O[C@H]3O[C@H](CO)[C@@H](O)[C@H](O)[C@@H]3O[C@H]3O[C@H](CO)[C@@H](O)[C@H](O)[C@@H]3O)[C@@H](O)[C@H](O)[C@@H]2OP(=O)([O-])OCC[NH3+])[C@H](O)[C@H]1[NH3+])OC([2*])=O.[1*]C(=O)OC[C@H](COP(=O)([O-])OCC[NH3+])OC([2*])=O>>[1*]OC[C@@H](COP(=O)([O-])O[C@@H]1[C@H](OC([3*])=O)[C@H](O)[C@@H](O)[C@H](O)[C@H]1O[C@H]1O[C@H](CO)[C@@H](O[C@H]2O[C@H](CO[C@H]3O[C@H](CO)[C@@H](O)[C@H](O)[C@@H]3O[C@H]3O[C@H](COP(=O)([O-])OCC[NH3+])[C@@H](O)[C@H](O)[C@@H]3O[C@H]3O[C@H](CO)[C@@H](O)[C@H](O)[C@@H]3O)[C@@H](O)[C@H](O)[C@@H]2OP(=O)([O-])OCC[NH3+])[C@H](O)[C@H]1[NH3+])OC([2*])=O.[1*]C(=O)OC[C@H](CO)OC([2*])=O
Status: preliminary, chemically balanced.
Comment: Indirect evidence based on complementation assays.

Literature: PMID:10823837, PMID:10793139
